One subsystem of Imam2013 - Metabolic network in Rhodobacter sphaeroides (iRsp1140) (BioModels MODEL1304240000), a genome-scale metabolic model of Cereibacter sphaeroides: 1 reaction and 2 genes.

1. long chain acyl-CoA synthetase
   ATP + Hexadecanoicacid + CoA => AMP + Diphosphate + Palmitoyl-CoA  (cytosol)
   Genes: RSP_2279 or RSP_2255

Genes: RSP_2279, RSP_2255

Subsystem: Lipid biosynthesis proteins